Data on one enzyme class from the literature (BRENDA)
Reaction: S-adenosyl-L-methionine + a [histone H4]-L-lysine20 = S-adenosyl-L-homocysteine + a [histone H4]-N6-methyl-L-lysine20

Natural substrates and products:
- enzyme binding to the nucleosome protects it from degradation during the cell cycle. Full length enzyme has 3.8% of its histone methyltransferase activity on nucleosomes containing the H2A/E61A/ E64A/D90A/E92A mutations compared to wild type nucleosomes; Homo sapiens [Girish 2016]
- the enzyme is completely inactive toward histone H4 with a K20L mutation; Homo sapiens, Drosophila melanogaster [Fang 2002]
- the proteolytic degradation of the enzyme is controlled by the SCFSlimb ligase complex; Drosophila melanogaster [Zouaz 2018]
- 3 S-adenosyl-L-methionine + a [histone H4]-L-lysine20 -> 3 S-adenosyl-L-homocysteine + a [histone H4]-N6,N6,N6-trimethyl-L-lysine20; Homo sapiens [Tryndyak 2006]
- S-adenosyl-L-methionine + [p53]-L-lysine382 -> S-adenosyl-L-homocysteine + [p53]-N6-methyl-L-lysine382; Homo sapiens [Weirich 2015]
- S-adenosyl-L-methionine + a [histone H4]-L-lysine20 -> S-adenosyl-L-homocysteine + a [histone H4]-N6-methyl-L-lysine20; Homo sapiens, Caenorhabditis elegans, Drosophila melanogaster [Chen 2019, Tanaka 2017, Delaney 2017, Xiao 2005, Houston 2008, Kapoor-Vazirani 2014, Girish 2016, Nishioka 2002, Tardat 2010, Zouaz 2018, Liao 2018, Spektor 2011, Weirich 2015, Wang 2016]
- S-adenosyl-L-methionine + a [histone H4]-L-lysine20 -> S-adenosyl-L-homocysteine + a [histone H4]-N6-methyl-L-lysine20 (highly specific substrate); Homo sapiens, Drosophila melanogaster [Fang 2002]
- S-adenosyl-L-methionine + a [histone H4]-N6,N6-dimethyl-L-lysine20 -> S-adenosyl-L-homocysteine + a [histone H4]-N6,N6,N6-trimethyl-L-lysine20; Drosophila melanogaster [Sakaguchi 2008]
- S-adenosyl-L-methionine + a [histone H4]-N6-methyl-L-lysine20 -> S-adenosyl-L-homocysteine + a [histone H4]-N6,N6-dimethyl-L-lysine20; Drosophila melanogaster [Sakaguchi 2008]

Substrates and products:
- In addition to K20 (the target methylation site), R17 and H18 are very important specificity determinants for SET8 for substrate recognition. Any other amino acid introduced at these positions completely abolishes the activity of SET8. SET8 equally accepts K and R at position 19, followed by Y and other hydrophobic amino acids like L, H and I. Residues on the C-terminal side of K20 also play important roles in the specificity of SET8. The enzyme accepts majorly I at the -1 position followed by V. Other hydrophobic amino acids like F, Y and L give weaker methylation signals. SET8 also exhibits strong specificity on L22 and R23. At L22 some other hydrophobic amino acids are tolerated. At the +3 position, SET8 majorly prefers R, however it exhibits weak methylation when itis exchanged with other amino acids. SET8 activity is strongly reduced by the arginine methylation at positions R17 in case of H4 and R379 in case of p53; Homo sapiens [Kudithipudi 2012]
- no methylation of Numb protein by the enzyme is detectable; Homo sapiens [Weirich 2015]
- the enzyme interacts with the UBC9 E2 SUMO conjugating enzyme and is preferentially modified with SUMO1 in vivo; Homo sapiens [Spektor 2011]
- S-adenosyl-L-methionine + histone H4(K20) -> ? (SET8 specifically methylates K20 on the histone H4. Enzyme activity is strongly reduced by the arginine methylation at position R17); Homo sapiens [Kudithipudi 2012]
- S-adenosyl-L-methionine + p53 (K382) -> ? (SET8 activity is strongly reduced by the arginine methylation at position R379); Homo sapiens [Kudithipudi 2012]
- S-adenosyl-L-methionine + SGRGKGGKGLGKGGAKRHRKVLRDNIQGIY -> ?; Homo sapiens [Xiao 2005]

Metals and ions:
- Ca2+ (5 mM used in assay conditions); Drosophila melanogaster, Homo sapiens [Nishioka 2002]

Function:
- malfunction (enzyme deficiency confers an impaired glucose metabolism phenotype and thus inhibits the progression of hepatocellular carcinoma tumors); Homo sapiens [Chen 2019]
- malfunction (enzyme depletion results in decondensed chromosomes and centrosome amplification); Homo sapiens [Houston 2008]
- malfunction (enzyme gene disruption results in lethality); Drosophila melanogaster [Fang 2002]
- malfunction (enzyme inhibition attenuates proliferation and induces apoptosis. Cell migration and invasion are suppressed in enzyme-knockdown cells. Enzyme inhibition arrests the cell cycle in the G1/S phase of papillary thyroid cancer cells. Enzyme inhibition suppresses the expression of SREBP1, SCD, FASN and ACC, key molecules involved in lipid metabolism and decreases the level of malondialdehyde in papillary thyroid cancer cells); Homo sapiens [Liao 2018]
- malfunction (enzyme knockdown inhibits proliferation, induces apoptosis, suppresses migration and invasion of esophageal squamous cell carcinoma cells); Homo sapiens [Wang 2016]
- malfunction (enzyme loss triggers cellular senescence); Homo sapiens [Tanaka 2017]
- malfunction (expression of an enzyme mutant insensitive to degradation during S phase causes the maintenance of monomethylated histone H4 lysine 20 and repeated DNA replication at origins); Homo sapiens [Tardat 2010]
- metabolism (enzyme-mediated methylation of histone H4 lysine 20 maintains silent chromatin, in part, by precluding neighboring acetylation on the histone H4 tail); Homo sapiens [Nishioka 2002]
- physiological function (Slimb-mediated enzyme proteolysis is a critical regulatory mechanism required for proper interphase chromatin organization at G1/S transition); Drosophila melanogaster [Zouaz 2018]
- physiological function (methylation of histone H4 lysine 20 by the enzyme is essential for development and viability in Drosophila); Drosophila melanogaster [Nishioka 2002]
- physiological function (the enzyme activity is essential for cell cycle progression, mitotic entry and genomic stability); Homo sapiens [Houston 2008]
- physiological function (the enzyme controls both histone H4 lysine 16 acetylation and histone H4 lysine 20 trimethylation and in doing so, regulates RNA polymerase II pausing dynamics. Enzyme-mediated histone H4 lysine 20 monomethylation is necessary for the recruitment of the male-specific lethal complex, subsequent histone H4 lysine 16 acetylation, and release of RNA polymerase II into active elongation); Homo sapiens [Kapoor-Vazirani 2014]
- physiological function (the enzyme facilitates hepatocellular carcinoma growth by enhancing aerobic glycolysis. The enzyme directly binds to and inactivates KLF4); Homo sapiens [Chen 2019]
- physiological function (the enzyme functions as a barrier to prevent senescence-associated metabolic remodeling. The enzyme represses senescence-associated genes including ribosomal proteins, ribosomal RNAs, and p16INK4A by catalyzing mono-methylation of histone H4 at lysine 20); Homo sapiens [Tanaka 2017]
- physiological function (the enzyme is a sensory rheostat that reinforces developmental fates in response to environmental cues by modulating autocrine and paracrine DAF-2 insulin-like signaling. The enzyme acts specifically in the DAF-2/InsR pathway to promote dauer arrest in neurons); Caenorhabditis elegans [Delaney 2017]
- physiological function (the enzyme is an oncogenic factor, specifically a regulator for lipid metabolism in papillary thyroid carcinoma); Homo sapiens [Liao 2018]
- physiological function (the enzyme is essential for Drosophila development); Drosophila melanogaster [Fang 2002]
- physiological function (the enzyme is not required for survival and does not control position-effect variegation); Drosophila melanogaster [Sakaguchi 2008]
- physiological function (the enzyme plays a critical role in chromatin events that regulate replication origins. The enzyme undergoes a proliferating cell nuclear antigen- and Cul4-Ddb1 E3-ligase driven degradation during S phase that contributes to the disappearance of monomethylated histone H4 lysine 20 at origins and the inhibition of replication licensing); Homo sapiens [Tardat 2010]

Expression:
- down-regulated (enzyme expression is down-regulated in breast cancer cells); Homo sapiens [Tryndyak 2006]
- down-regulated (the enzyme is downregulated in senescent cells); Homo sapiens [Tanaka 2017]
- up-regulated (the enzyme expression is upregulated in papillary thyroid carcinoma tissue); Homo sapiens [Liao 2018]
- up-regulated (the enzyme is upregulated in hepatocellular carcinoma); Homo sapiens [Chen 2019]

Localisation:
- nucleosome; Homo sapiens, Drosophila melanogaster [Fang 2002, Xiao 2005, Zouaz 2018, Spektor 2011]

Source tissue:
- breast cancer cell; Homo sapiens [Tryndyak 2006]
- Eca-109 cell; Homo sapiens [Wang 2016]
- esophageal squamous cell carcinoma cell; Homo sapiens [Wang 2016]
- fibroblast; Homo sapiens [Tanaka 2017]
- HEK-293 cell; Homo sapiens [Kudithipudi 2012]
- HeLa cell; Homo sapiens [Fang 2002, Houston 2008, Nishioka 2002, Spektor 2011]
- hepatocellular carcinoma cell; Homo sapiens [Chen 2019]
- IMR-90 cell; Homo sapiens [Tanaka 2017]
- larva; Drosophila melanogaster [Sakaguchi 2008]
- MCF-10-2A cell; Homo sapiens [Tryndyak 2006]
- MCF-7 cell; Homo sapiens [Tryndyak 2006, Kapoor-Vazirani 2014]
- MDA-MB-231 cell; Homo sapiens [Tryndyak 2006, Kapoor-Vazirani 2014]
- MHCC-LM3 cell; Homo sapiens [Chen 2019]
- MHCC97-H cell; Homo sapiens [Chen 2019]
- neuron; Caenorhabditis elegans [Delaney 2017]
- papillary thyroid cancer cell; Homo sapiens [Liao 2018]
- U2-OS cell; Homo sapiens [Tardat 2010]

Variants:
- F184A/Y185A (the mutations prevent enzyme degradation during S phase); Homo sapiens [Tardat 2010]
- H299A (the mutation greatly impairs the enzymatic activity toward nucleosomal histone H4); Homo sapiens [Fang 2002]
- R179A/K180A (the mutations lead to similar enzymatic activity as the wild type equivalent and about 2.5fold decrease in nucleosome binding affinity); Homo sapiens [Girish 2016]
- R179A/K180A/R188A/R189A (the mutations produce similar enzymatic activity and even weaker nucleosome binding as compared to the R188A/R189A mutant); Homo sapiens [Girish 2016]
- R188A/R189A (the mutant has reduced nucleosome methyltransferase and much lower nucleosome binding activity (56% of full length, wild type enzyme activity, and 0.0025 mM nucleosome binding dissociation constant or over 300fold lower binding affinity compared to the equivalent wild type protein)); Homo sapiens [Girish 2016]
- R265G (inactive); Homo sapiens [Houston 2008, Nishioka 2002]
- S182F (inactive); Caenorhabditis elegans [Delaney 2017]

Subunits:
- x * 100000, SDS-PAGE; Drosophila melanogaster [Zouaz 2018]
- x * 50000, His-S-tagged enzyme, SDS-PAGE; Homo sapiens [Spektor 2011]
- x * 50000, SDS-PAGE; Homo sapiens [Tanaka 2017]
- x * 60000, GST-tagged SET8 domain, SDS-PAGE; Homo sapiens [Kudithipudi 2012]
- homodimer (2 * 40000, SDS-PAGE); Homo sapiens [Nishioka 2002]
- homodimer (2 * 45000, SDS-PAGE); Homo sapiens [Fang 2002]

Molecular weight:
- 60000 Da (x * 60000, GST-tagged SET8 domain, SDS-PAGE); Homo sapiens [Kudithipudi 2012]
- 66000-150000 Da (gel filtration); Homo sapiens [Fang 2002]
- 70000 Da (gel filtration); Homo sapiens [Nishioka 2002]

Crystal structure:
- ternary enzyme complex with a 10-mer peptide based on histone H4 (RHRK(Me1)VLRDNY) and the cofactor product S-adenosyl-L-homocysteine, vapor diffusion method, using 100 mM PIPES (pH 7.0), 100 mM KSCN with 30% (w/v) MePEG 2000; Homo sapiens [Xiao 2005]

Cloning:
- expressed in Escherichia coli BL21 cells; Homo sapiens [Kudithipudi 2012]
- expressed in Escherichia coli BL21(DE3) cells or HEK-293 cells; Homo sapiens [Weirich 2015]
- expressed in Escherichia coli BL21(DE3)pLysS cells; Drosophila melanogaster, Homo sapiens [Nishioka 2002]
- expressed in S2 cells; Drosophila melanogaster [Zouaz 2018]

Purification:
- DEAE-cellulose column chromatography, Superose 6 column chromatography, Mono S column chromatography, and heparin agarose column chromatography; Drosophila melanogaster, Homo sapiens [Nishioka 2002]
- DEAE52 column chromatography, phosphocellulose P11 column chromatography, DEAE-5PW column chromatography, and hydroxyapatite column chromatography; Homo sapiens [Fang 2002]
- Ni-NTA column chromatography; Homo sapiens [Tardat 2010]
- phosphoprotein column chromatography; Drosophila melanogaster [Zouaz 2018]

Application:
- medicine (enzyme knockdown can inhibit proliferation and promote apoptosis of esophageal squamous cell carcinoma cells); Homo sapiens [Wang 2016]
- medicine (upregulation of the enzyme is positively correlated with a poor survival rate in hepatocellular carcinoma patients); Homo sapiens [Chen 2019]

Enzyme: EC 2.1.1.361: [histone H4]-lysine20 N-methyltransferase.
Class: Transferases > Transferring one-carbon groups > Methyltransferases
Synonyms: CG3307, EC 2.1.1.43, H4-K20-specific HMT, H4-K20-specific HMTase, H4-K20-specific methyltransferase, H4K20 di- and trimethyltransferase, H4K20 methyltransferase, H4K20 protein lysine methyltransferase, histone 4 K20 methyltransferase, histone H4 Lys 20 methyltransferase, histone H4 Lys 20 monomethyltransferase, histone H4 lysine 20 methyltransferase, histone H4 lysine 20 monomethyltransferase, histone H4 lysine20 trimethyltransferase, histone H4-K20 methyltransferase, histone H4-K20 trimethyltransferase, histone H4-lysine 20-specific methyltransferase, histone lysine methyltransferase, Hmt4-20, KMT5a, PKMT, Pr-Set7, PR-Set7/9, protein lysine methyltransferase, SET-4, SET8, SETD8, Suv4-20, Suv4-20h2
BRENDA pathways: carnitine metabolism
KEGG pathways: Lysine degradation
Protein:
- Homo sapiens, Drosophila melanogaster [Kudithipudi 2012, Xiao 2005, Girish 2016, Nishioka 2002]
- Hmt4-20 (Q9W5E0); Drosophila melanogaster [Sakaguchi 2008]
- KMT5A (Q9NQR1); Homo sapiens [Chen 2019, Tanaka 2017, Fang 2002, Houston 2008, Kapoor-Vazirani 2014, Nishioka 2002, Tardat 2010, Liao 2018, Spektor 2011, Weirich 2015, Wang 2016]
- KMT5C (Q86Y97); Homo sapiens [Tryndyak 2006]
- set-4 (Q09265); Caenorhabditis elegans [Delaney 2017]
- Set8 (Q9VFK6); Drosophila melanogaster [Fang 2002, Zouaz 2018]
Names used:
- CG3307; Drosophila melanogaster [Fang 2002]
- H4-K20-specific HMT; Drosophila melanogaster, Homo sapiens [Nishioka 2002]
- H4-K20-specific HMTase; Homo sapiens, Drosophila melanogaster [Fang 2002]
- H4-K20-specific methyltransferase; Homo sapiens, Drosophila melanogaster [Fang 2002]
- H4K20 di- and trimethyltransferase; Drosophila melanogaster [Sakaguchi 2008]
- H4K20 methyltransferase; Caenorhabditis elegans [Delaney 2017]
- H4K20 protein lysine methyltransferase; Homo sapiens [Kudithipudi 2012]
- histone 4 K20 methyltransferase; Homo sapiens [Xiao 2005]
- histone H4 Lys 20 methyltransferase; Homo sapiens [Tardat 2010]
- histone H4 lysine 20 methyltransferase; Caenorhabditis elegans, Drosophila melanogaster, Homo sapiens [Delaney 2017, Nishioka 2002]
- histone H4 lysine 20 monomethyltransferase; Homo sapiens [Houston 2008]
- histone H4 lysine20 trimethyltransferase; Drosophila melanogaster [Sakaguchi 2008]
- histone H4-K20 methyltransferase; Drosophila melanogaster [Zouaz 2018]
- histone H4-K20 trimethyltransferase; Drosophila melanogaster [Sakaguchi 2008]
- histone H4-lysine 20-specific methyltransferase; Homo sapiens, Drosophila melanogaster [Fang 2002]
- Hmt4-20; Drosophila melanogaster [Sakaguchi 2008]
- KMT5a; Homo sapiens, Drosophila melanogaster [Kudithipudi 2012, Chen 2019, Tardat 2010, Zouaz 2018, Liao 2018, Spektor 2011]
- PKMT; Homo sapiens [Kudithipudi 2012, Weirich 2015]
- Pr-Set7; Homo sapiens, Drosophila melanogaster [Kudithipudi 2012, Chen 2019, Tanaka 2017, Xiao 2005, Houston 2008, Kapoor-Vazirani 2014, Nishioka 2002, Tardat 2010, Zouaz 2018, Spektor 2011]
- PR-Set7/9; Homo sapiens [Liao 2018]
- protein lysine methyltransferase; Homo sapiens [Kudithipudi 2012, Weirich 2015]
- SET-4; Caenorhabditis elegans [Delaney 2017]
- SET8; Homo sapiens, Drosophila melanogaster [Kudithipudi 2012, Chen 2019, Fang 2002, Xiao 2005, Girish 2016, Tardat 2010, Zouaz 2018, Liao 2018, Spektor 2011, Weirich 2015, Wang 2016]
- SETD8; Homo sapiens, Drosophila melanogaster [Chen 2019, Tanaka 2017, Kapoor-Vazirani 2014, Zouaz 2018, Liao 2018]
- Suv4-20; Drosophila melanogaster [Sakaguchi 2008]
- Suv4-20h2; Homo sapiens [Tryndyak 2006]

References:
[Kudithipudi 2012] Kudithipudi, S.; Dhayalan, A.; Kebede, A.F.; Jeltsch, A. The SET8 H4K20 protein lysine methyltransferase has a long recognition sequence covering seven amino acid residues (2012), Biochimie, 94, 2212-2218.
[Tryndyak 2006] Tryndyak, V.P.; Kovalchuk, O.; Pogribny, I.P. Loss of DNA methylation and histone H4 lysine 20 trimethylation in human breast cancer cells is associated with aberrant expression of DNA methyltransferase 1, Suv4-20h2 histone methyltransferase and methyl-binding proteins (2006), Cancer Biol. Ther., 5, 65-70 .
[Chen 2019] Chen, X.; Ding, X.; Wu, Q.; Qi, J.; Zhu, M.; Miao, C. Monomethyltransferase SET8 facilitates hepatocellular carcinoma growth by enhancing aerobic glycolysis (2019), Cell Death Dis., 10, 312 .
[Tanaka 2017] Tanaka, H.; Takebayashi, S.I.; Sakamoto, A.; Igata, T.; Nakatsu, Y.; Saitoh, N.; Hino, S.; Nakao, M. The SETD8/PR-Set7 methyltransferase functions as a barrier to prevent senescence-associated metabolic remodeling (2017), Cell Rep., 18, 2148-2161 .
[Fang 2002] Fang, J.; Feng, Q.; Ketel, C.S.; Wang, H.; Cao, R.; Xia, L.; Erdjument-Bromage, H.; Tempst, P.; Simon, J.A.; Zhang, Y. Purification and functional characterization of SET8, a nucleosomal histone H4-lysine 20-specific methyltransferase (2002), Curr. Biol., 12, 1086-1099 .
[Delaney 2017] Delaney, C.E.; Chen, A.T.; Graniel, J.V.; Dumas, K.J.; Hu, P.J. A histone H4 lysine 20 methyltransferase couples environmental cues to sensory neuron control of developmental plasticity (2017), Development, 144, 1273-1282 .
[Xiao 2005] Xiao, B.; Jing, C.; Kelly, G.; Walker, P.A.; Muskett, F.W.; Frenkiel, T.A.; Martin, S.R.; Sarma, K.; Reinberg, D.; Gamblin, S.J.; Wilson, J.R. Specificity and mechanism of the histone methyltransferase Pr-Set7 (2005), Genes Dev., 19, 1444-1454 .
[Sakaguchi 2008] Sakaguchi, A.; Karachentsev, D.; Seth-Pasricha, M.; Druzhinina, M.; Steward, R. Functional characterization of the Drosophila Hmt4-20/Suv4-20 histone methyltransferase (2008), Genetics, 179, 317-322 .
[Houston 2008] Houston, S.I.; McManus, K.J.; Adams, M.M.; Sims, J.K.; Carpenter, P.B.; Hendzel, M.J.; Rice, J.C. Catalytic function of the PR-Set7 histone H4 lysine 20 monomethyltransferase is essential for mitotic entry and genomic stability (2008), J. Biol. Chem., 283, 19478-19488 .
[Kapoor-Vazirani 2014] Kapoor-Vazirani, P.; Vertino, P.M. A dual role for the histone methyltransferase PR-SET7/SETD8 and histone H4 lysine 20 monomethylation in the local regulation of RNA polymerase II pausing (2014), J. Biol. Chem., 289, 7425-7437 .
[Girish 2016] Girish, T.; McGinty, R.; Tan, S. Multivalent interactions by the Set8 histone methyltransferase with its nucleosome substrate (2016), J. Mol. Biol., 428, 1531-1543 .
[Nishioka 2002] Nishioka, K.; Rice, J.C.; Sarma, K.; Erdjument-Bromage, H.; Werner, J.; Wang, Y.; Chuikov, S.; Valenzuela, P.; Tempst, P.; Steward, R.; Lis, J.T.; Allis, C.D.; Reinberg, D. PR-Set7 is a nucleosome-specific methyltransferase that modifies lysine 20 of histone H4 and is associated with silent chromatin (2002), Mol. Cell, 9, 1201-1213 .
[Tardat 2010] Tardat, M.; Brustel, J.; Kirsh, O.; Lefevbre, C.; Callanan, M.; Sardet, C.; Julien, E. The histone H4 Lys 20 methyltransferase PR-Set7 regulates replication origins in mammalian cells (2010), Nat. Cell Biol., 12, 1086-1093 .
[Zouaz 2018] Zouaz, A.; Fernando, C.; Perez, Y.; Sardet, C.; Julien, E.; Grimaud, C. Cell-cycle regulation of non-enzymatic functions of the Drosophila methyltransferase PR-Set7 (2018), Nucleic Acids Res., 46, 2834-2849 .
[Liao 2018] Liao, T.; Wang, Y.J.; Hu, J.Q.; Wang, Y.; Han, L.T.; Ma, B.; Shi, R.L.; Qu, N.; Wei, W.J.; Guan, Q.; Xiang, J.; Chen, J.Y.; Sun, G.H.; Li, D.S.; Mu, X.M.; Ji, Q.H. Histone methyltransferase KMT5A gene modulates oncogenesis and lipid metabolism of papillary thyroid cancer in vitro (2018), Oncol. Rep., 39, 2185-2192 .
[Spektor 2011] Spektor, T.M.; Congdon, L.M.; Veerappan, C.S.; Rice, J.C. The UBC9 E2 SUMO conjugating enzyme binds the PR-Set7 histone methyltransferase to facilitate target gene repression (2011), PLoS ONE, 6, e22785 .
[Weirich 2015] Weirich, S.; Kusevic, D.; Kudithipudi, S.; Jeltsch, A. Investigation of the methylation of Numb by the SET8 protein lysine methyltransferase (2015), Sci. Rep., 5, 13813 .
[Wang 2016] Wang, C.; Wu, J.; Zhao, Y.; Guo, Z. MiR-502 mediated histone methyltransferase SET8 expression is associated with outcome of esophageal squamous cell carcinoma (2016), Sci. Rep., 6, 32921 .